Protein pupylation in Saccharomonospora viridis (strain ATCC 15386 / DSM 43017 / JCM 3036 / CCUG 5913 / NBRC 12207 / NCIMB 9602 / P101) (Thermoactinomyces viridis)

Class: Protein modification

Member: Pup--protein ligase, gene pafA (Svir_21990), UniProt C7MWV3, EC 6.3.1.19
  ATP + [prokaryotic ubiquitin-like protein]-L-glutamate + [protein]-L-lysine = ADP + phosphate + N(6)-([prokaryotic ubiquitin-like protein]-gamma-L-glutamyl)-[protein]-L-lysine.
  Evidence for the pathway: by sequence model
